A KEGG ortholog group

[Reactions catalysed]
Chitobiose + H2O <=> 2 N-Acetyl-D-glucosamine (R00022)
GA2 + H2O <=> Lactosylceramide + N-Acetyl-D-galactosamine (R03492)
alpha-D-Galactosyl-(1->4)-beta-D-galactosyl-(1->4)-beta-D-glucosyl-(1<->1)-ceramide + N-Acetyl-D-galactosamine <=> Globoside + H2O (R04184)
N-Acetyl-D-galactosaminyl-(N-acetylneuraminyl)-D-galactosyl-D-glucosylceramide + H2O <=> GM3 + N-Acetyl-D-galactosamine (R04586)
H2O + Globoside <=> N-Acetyl-D-galactosamine + Globotriaosylceramide (R05963)
GA2 + H2O <=> Lactosylceramide + N-Acetyl-D-galactosamine (R06001)
GM2 + H2O <=> GM3 + N-Acetyl-D-galactosamine (R06004)
G13074 + H2O <=> G01391 + N-Acetyl-D-glucosamine (R07809)
G13073 + H2O <=> G01391 + N-Acetyl-D-glucosamine 6-sulfate (R07810)
G13056 + H2O <=> N-Acetyl-D-glucosamine + G10665 (R11316)
Gangliotriaosylceramide-II3 sulfate + H2O <=> Lactosylceramide sulfate + N-Acetyl-D-galactosamine (R12963)

[Pathways]
Other glycan degradation (map00511)
Various types of N-glycan biosynthesis (map00513)
Amino sugar and nucleotide sugar metabolism (map00520)
Glycosaminoglycan degradation (map00531)
Sphingolipid metabolism (map00600)
Glycosphingolipid biosynthesis - globo and isoglobo series (map00603)
Glycosphingolipid biosynthesis - ganglio series (map00604)
Metabolic pathways (map01100)
Lysosome (map04142)

[Modules]
Keratan sulfate degradation (M00079)

[Diseases]
GM2 gangliosidoses (H00124)
Sphingolipidosis (H00423)
Gangliosidosis (H00426)
Tay-Sachs disease (H02016)
Sandhoff disease (H02017)

[Functional classification]
KEGG Orthology (KO) > Brite Hierarchies > Protein families: genetic information processing > Chaperones and folding catalysts
Enzymes > 3. Hydrolases > 3.2  Glycosylases > 3.2.1  Glycosidases, i.e. enzymes that hydrolyse O- and S-glycosyl compounds > 3.2.1.52  beta-N-acetylhexosaminidase
Chaperones and folding catalysts > Intramolecular chaperones > Others

Name of this ortholog: hexosaminidase
KEGG ortholog K12373
Symbol: HEXA_B
EC: 3.2.1.52

[Genes in model organisms]
Homo sapiens (human): HEXA, HEXB
Mus musculus (house mouse): Hexa, Hexb
Drosophila melanogaster (fruit fly): Hexo1, Hexo2
Caenorhabditis elegans (nematode): hex-1
Arabidopsis thaliana (thale cress): HEXO2, HEXO3, HEXO1
Rattus norvegicus (rat): Hexb, Hexa
Danio rerio (zebrafish): hexb, hexa
Oryza sativa japonica (Japanese rice): 4324914, 4332084, 4337620, 4338802, 4343697

[Cross-references]
COG: COG3525
GO: 0004563
CAZy: GH20

[References]
Clarke VA et al. Cloning and expression of the beta-N-acetylglucosaminidase gene from Streptococcus pneumoniae. Generation of truncated enzymes with modified aglycon specificity. J Biol Chem 270:8805-14 (1995) PMID:7721787
